Organism: Mus musculus

Ligands in cell-cell communication lists:
- Adenosine triphosphate: listed by MEBOCOST; metabolite receptor; PMID 24335194

Receptor: P2rx3
Protein name: P2X purinoceptor 3